# riboflavin synthase alpha chain (ribC, PA4055); also called ribB

Organism: Pseudomonas aeruginosa PAO1
Location: Cytoplasmic
General function: cofactor biosynthetic process, oxidation-reduction process
Specific function: riboflavin synthase activity, oxidoreductase activity